Organism: Drosophila melanogaster
Assembly: Heterotetramer

Components:
- magnesium(2+) (CHEBI:18420), 2 copies
- mei-W68 (Meiotic recombination protein W68, UniProt Q7KPA5), 2 copies
- mei-P22 (Meiotic recombination protein P22, UniProt Q9VS36), 2 copies

EC: 5.6.2.2
Evidence: biological system reconstruction evidence based on orthology evidence used in manual assertion (ECO:0005544)
References: PMID 9744869, PMID 12242237, PMID 26917764

Complex: SPO11, meiotic recombination initiation complex
Complex Portal accession: CPX-26664
Also called: SPO11-mei-P22 complex; Topoisomerase-like complex

Catalyzed by mei-W68, the complex mediates DNA cleavage to generate double-strand breaks (DSBs) to initiate meiotic recombination in female drosophila. Recombination is absent in male drosophila, suggesting that this mei-W68-complex is not required for male meiosis. May also play a role in mitosis.

Properties: The TopoVIBL transducer domain, homologous to the C-terminal region of mei-P22 is thought to be required for DSB formation.

Gene Ontology: meiotic DNA double-strand break formation (GO:0042138); meiotic gene conversion (GO:0006311); chromosome (GO:0005694); DNA topoisomerase type II (double strand cut, ATP-hydrolyzing) complex (GO:0009330)